Automatic matches of the figure's words to Homo sapiens gene names (unchecked): MDM2, TP53, BAX, SFN

Caption: Proposed model of hPer2 and hp53 interaction and function. Newly synthesized hp53, hPer2, and Cry localize in the cytosolic compartment where the Cry/hPer2/CKIε/δ (pool I) is formed, and hPer2 is incorporated in one or more complexes that constitutes pool II. Pool I: As extensively reviewed, cytosolic hPer2 is phosphorylated by casein kinase I ε/δ (CKIε/δ) and initially degraded by the ubiquitin proteasome pathway (). Later, Cry accumulates and associates with hPer2/CKIε/δ, and this complex translocates to the nucleus, where Cry disrupts the Clock/Bmal1-associated transcriptional complex, resulting in inhibition of CRY, PER, and REB-ERVα and derepression of BMAL1 transcription and modulation of the expression of other clock-controlled genes (shown as “circadian circuit” for simplicity). Pool II: The hPer2 protein associates with cytosolic hp53, forming a stable complex () that translocates to the nuclear compartment and keeps hp53 in a functionally inactive but stable state, ensuring that basal levels of hp53 exist (“priming state”). This heterodimer eventually incorporates Mdm2, forming a trimeric and stable Mdm2/hp53/hPer2 complex. In response to, for example, a genotoxic stress (labeled as γ-IR in the cartoon), the trimeric complex disassembles by a yet-unknown mechanism, which leads to release of hp53 and downstream activation of genes involved in cell cycle arrest and DNA repair. An amplification loop exists in which hPer2, alone or in association with an unidentified partner, transcriptionally activates TP53, further sustaining the hp53-mediated response (boxed in orange). Alternatively, cytosolic hp53 enters the nucleus, where it is targeted by Mdm2 and either polyubiquitinylated and degraded back into the cytosol or monoubiquitinated and translocated to a different compartment, as has been described (for review, see ).
Paper: Association of the circadian factor Period 2 to p53 influences p53's function in DNA-damage signaling. Tetsuya Gotoh, et al. Mol Biol Cell. 2015 Jan 15;26(2):359-372. PMC4294682, F6
Pathway figure: Proposed model of hPer2 and hp53 interaction and function
